Source: MetaCyc pathway diagram

Processes:
1. a (3S)-3-hydroxyacyl-CoA + NAD+ => a 3-oxoacyl-CoA + H+ + NADH
   catalysed by: FadB; PBE [peroxisome]; FadB (inhibited by iodoacetamide, tris-hydrochloride); multifunctional protein MFP I [glyoxysome]; peroxisomal fatty acid β-oxidation multifunctional protein MFP2; FadJ; multifunctional protein MFP II [glyoxysome]; multifunctional protein MFP III; 3-hydroxy-2-methylbutyryl-CoA dehydrogenase subunit; HCDH [mitochondrion]; MFP a [peroxisome]
2. a 3-oxoacyl-CoA + H2O => a 3-oxoacid + coenzyme A + H+
   catalysed by: 3-oxoacyl-CoA hydrolase
3. H+ + a 3-oxoacid => a methyl ketone + CO2
   catalysed by: methylketone synthase 1 [chloroplast]
4. a (3S)-3-hydroxyacyl-CoA => a (2E)-alk-2-enoyl-CoA + H2O
   catalysed by: SCEH [mitochondrion]; peroxisomal fatty acid β-oxidation multifunctional protein AIM1; MFP a [peroxisome]; PBE [peroxisome]; multifunctional protein MFP I [glyoxysome]; multifunctional protein MFP II [glyoxysome]; FadB (inhibited by iodoacetamide, tris-hydrochloride); FadJ; multifunctional protein MFP III
5. a 2,3,4-saturated fatty acyl CoA + O2 => hydrogen peroxide + a (2E)-alk-2-enoyl-CoA
   catalysed by: ACX1; AOX [peroxisome]; fatty-acyl coenzyme A oxidase [peroxisome]; AT1G06290 [peroxisome]; ACX4; acyl coA dehydrogenase; peroxisomal acyl-coenzyme A oxidase 2 [peroxisome]; AT5G65110; fatty-acyl coenzyme A oxidase [peroxisome] (needs or is activated by oleate [peroxisome])
6. a fatty acid + ATP + coenzyme A => diphosphate + AMP + an acyl-CoA

This is the pathway methyl ketone biosynthesis (engineered)

Identifier: PWY-7007
